Summary of the CF signal transduction pathway
Cell density sensing and size determination. Richard H. Gomer, et al. Dev Growth Differ. ;53(4):482-494. PMC3097309, F4

Summary of the CF signal transduction pathway. Our current model is that countin and CF50 bind to separate surface receptors and trigger separate signaling pathways distinguished by their effects on cAMP signal transduction and cell-type differentiation.

Text mining of the figure suggests these Homo sapiens genes: PI3, AKT2, ACTA2, MAPK1, ACTB, AKT3, AKT1, ACTA1, ACTC1, ACTG1, ACTG2
